Organism: Bacillus subtilis subsp. natto

Sub-pathway: acetyl-CoA from myo-inositol
Step 4 of 7: 5-deoxy-glucuronate isomerase, gene iolB, UniProt A7BJC5, EC 5.3.1.30
  5-deoxy-D-glucuronate = 5-dehydro-2-deoxy-D-gluconate [RHEA:25840]
  Evidence for the pathway: by sequence model
Step 7 of 7: Malonate-semialdehyde dehydrogenase, gene iolA, UniProt A7BJC4, EC 1.2.1.27
  3-oxopropanoate + NAD(+) + CoA + H2O => hydrogencarbonate + acetyl-CoA + NADH + H(+) [RHEA:76615]
  2-methyl-3-oxopropanoate + NAD(+) + CoA + H2O => propanoyl-CoA + hydrogencarbonate + NADH + H(+) [RHEA:20804]
  Evidence for the pathway: by sequence model

Pathway: myo-inositol degradation into acetyl-CoA (polyol metabolism) in Bacillus subtilis subsp. natto.
